Caption: The spinosad biosynthetic pathway. SpnG is proposed to rhamnosylate intermediates 3 and 4 at 9-OH (7). The rhamnose is important for insecticidal activity.
Paper: Structural Studies of the Spinosyn Rhamnosyltransferase, SpnG. Eta A. Isiorho, et al. Biochemistry. ;51(6):1213-1222. PMC3285110, F1
Pathway figure: The spinosad biosynthetic pathway
